EC 3.5.1.88: peptide deformylase (BRENDA) (part 11 of 12)
Reaction: formyl-L-methionyl peptide + H2O = formate + methionyl peptide

Ngo, H.P.; Ho, T.H.; Lee, I.; Tran, H.T.; Sur, B.; Kim, S.; Kim, J.G.; Ahn, Y.J.; Cha, S.S.; Kang, L.W. Crystal structures of peptide deformylase from rice pathogen Xanthomonas oryzae pv. oryzae in complex with substrate peptides, actinonin, and fragment chemical compounds (2016), J. Agric. Food Chem., 64, 7307-7314 .
Organisms: Xanthomonas oryzae pv. oryzae, Xanthomonas oryzae pv. oryzae KACC10331, Xanthomonas oryzae pv. oryzae KXO85
Protein: def (Q5H3Z2) [Xanthomonas oryzae pv. oryzae, Xanthomonas oryzae pv. oryzae KACC10331, Xanthomonas oryzae pv. oryzae KXO85]
Substrates and products: formyl-Met-Ala + H2O -> formate + Met-Ala [Xanthomonas oryzae pv. oryzae, Xanthomonas oryzae pv. oryzae KACC10331, Xanthomonas oryzae pv. oryzae KXO85]; formyl-Met-Ala-Ser + H2O -> formate + Met-Ala-Ser [Xanthomonas oryzae pv. oryzae, Xanthomonas oryzae pv. oryzae KACC10331, Xanthomonas oryzae pv. oryzae KXO85]
Metals and ions: Cd2+ (the metal ion is bound in the active site, metalloprotease, metal binding and coordination structure of enzyme XoPDF) [Xanthomonas oryzae pv. oryzae]; comparisons to Escherichia coli metal binding structures with Co2+ and Fe2+ [Xanthomonas oryzae pv. oryzae]; Zn2+ (the metal ion is bound in the active site, metalloprotease, metal binding and coordination structure of enzyme XoPDF) [Xanthomonas oryzae pv. oryzae]
Inhibitors (-): actinonin (analysis of the binding structure to XoPDF) [Xanthomonas oryzae pv. oryzae]; actinonin binding structure comparisons of enzymes from different sources [Xanthomonas oryzae pv. oryzae]
Function: physiological function (peptide deformylase (PDF) catalyzes the removal of the N-formyl group from the N-terminus of newly synthesized polypeptides in bacterial cells) [Xanthomonas oryzae pv. oryzae]
Subunits: enzyme structure analysis [Xanthomonas oryzae pv. oryzae]
Crystal structure: purified enzyme in complex with product peptides Met-Ala-Ser and Met-Ala, with inhibitor actinonin, and with six fragment chemical compounds bound in the substrate-binding pocket, X-ray diffraction structure determination and analysis at 1.9 A resolution [Xanthomonas oryzae pv. oryzae]
Cloning: gene def, sequence comparisons, recombinant expression [Xanthomonas oryzae pv. oryzae]
Application: drug development (the enzyme is an important target to develop antibacterial agents) [Xanthomonas oryzae pv. oryzae]
Names used: DEF [Xanthomonas oryzae pv. oryzae]; Xanthomonas oryzae pv. oryzae []; XOO1075 [Xanthomonas oryzae pv. oryzae]; XoPDF [Xanthomonas oryzae pv. oryzae]

Gao, J.; Wang, T.; Qiu, S.; Zhu, Y.; Liang, L.; Zheng, Y. Structure-based drug design of small molecule peptide deformylase inhibitors to treat cancer (2016), Molecules, 21, 396 .
Organisms: Homo sapiens
Protein: PDF (Q9HBH1)
Inhibitors (-): 2-(2-ethoxy-4-(((4-(3-oxomorpholino)phenyl)amino)methyl)phenoxy)-N-hydroxyacetamide (the compound exhibits potent anticancer activities against HeLa, A549 and MCF-7 cell lines with IC50s of 0.0364, 0.120, and 0.0480 mM, respectively); 2-(2-ethoxy-4-((morpholinoamino)methyl)phenoxy)-N-hydroxyacetamide (the compound exhibits potent anticancer activities against HeLa, A549 and MCF-7 cell lines with IC50s of 0.0096, 0.0679, and 0.0229 mM, respectively); 2-(2-ethoxy-4-((pyridin-3-ylamino)methyl)phenoxy)-N-hydroxyacetamide (the compound exhibits potent anticancer activities against HeLa, A549 and MCF-7 cell lines with IC50s of 0.0966, 0.0454, and 0.0136 mM, respectively); 2-[2-chloro-4-([[2-(1H-indol-3-yl)ethyl]amino]methyl)-6-methoxyphenoxy]acetamide (i.e. M7594_0037, the compound exhibits potent anticancer activities against HeLa, A549 and MCF-7 cell lines with IC50s of 0.0353, 0.0296, and 0.0246 mM, respectively); actinonin; ethyl 2-(2-ethoxy-4-(((4-(3-oxomorpholino)phenyl)amino)methyl)phenoxy)acetate; ethyl 2-(2-ethoxy-4-((morpholinoamino)methyl)phenoxy)acetate; ethyl 2-(2-ethoxy-4-formylphenoxy)acetate; structure-based drug design of small molecule peptide deformylase inhibitors to treat cancer, molecular docking studies revealing that M7594_0037 and its three derivatives interact with HsPDF by several conserved hydrogen bonds. Compound synthesis using the crystal structure of the HsPDF complex with actinonin (PDB ID 3G5K) as template
Localisation: mitochondrion
Source tissue: A-549 cell; HeLa cell; MCF-7 cell
Temperature optimum: 37 °C (in vivo assay at)
Application: drug development (human peptide deformylase (HsPDF) is an important target for anticancer drug discovery)
Names used: HsPDF; Homo sapiens

Liang, J.H.; Huo, X.K.; Cheng, Z.B.; Sun, C.P.; Zhao, J.C.; Kang, X.H.; Zhang, T.Y.; Chen, Z.J.; Yang, T.M.; Wu, Y.Y.; Deng, X.P.; Zhang, Y.X. An indole diterpenoid isolated from the fungus Drechmeria sp. and its antimicrobial activity (2019), Nat. Prod. Res., 33, 2770-2776 .
Organisms: Staphylococcus aureus, Staphylococcus aureus CGMCC 1.8721
Protein: def (P68826) [Staphylococcus aureus, Staphylococcus aureus CGMCC 1.8721]
Inhibitors (-): drechmerin I (an antibacterial compound, isolated from the fermentation broth of Drechmeria sp. strain SYPF 8335, which is isolated from the inside root of Panax notoginseng, from Wenshan district, Yunnan province of China. Compound structure determination by mass spectrometry and 1H and 13C NMR. Molecular docking in the active site of PDF from Staphylococcus aureus through the hydrogen bonds with Try88 and Arg143. Drechmerin I displays antimicrobial activity against Bacillus subtillis with an MIC value of 0.2 mg/ml) [Staphylococcus aureus]
Function: physiological function (enzyme PDF plays an important role in bacterial protein maturation, growth, and survival by degradation of the N-formyl group for the polypeptide) [Staphylococcus aureus]
Names used: Staphylococcus aureus []

Manhas, A.; Kumar, S.; Kumar, P.; Jha, P. Molecular modeling of Plasmodium falciparum peptide deformylase and structure-based pharmacophore screening for inhibitors (2016), RSC Adv., 6, 29466-29485 .
Organisms: Plasmodium falciparum, Plasmodium falciparum isolate 3D7
Protein: Q8I372 [Plasmodium falciparum, Plasmodium falciparum isolate 3D7]
Metals and ions: Co2+ (activates) [Plasmodium falciparum]; Fe2+ (required, Fe2+ cofactor ion exhibits tetrahedral ligation to Cys156, His198, His202 and W1) [Plasmodium falciparum]
Inhibitors (-): (2R)-2-[(N-hydroxyformamido)methyl]hexanoic acid (the proteolyzed fragment is bound to the active site) [Plasmodium falciparum]; (2S)-6-amino-2-[(2S)-2-[(hydroxyamino) methyl]hexanamido]-N-phenylhexanamide (the acid hydrolyzed fragment, which exists as a dimer, is characterized as an intersubunit molecule) [Plasmodium falciparum]; (2S)-6-amino-2-[(2S)-2-[(N-hydroxyformamido)methyl]hexanamido]-N-phenyl hexanamide [Plasmodium falciparum]; 2-amino-N-[4-(2,5-dimethoxyphenyl)butyl]ethane-1-sulfonamide (CAP05909402, docking into PfPDF-Co2+-actinonin complex) [Plasmodium falciparum]; 4-amino-3-[[2-(3,4-dihydroquinolin-1(2H)-yl)-2-oxoethyl]sulfanyl]-6-methyl-1,2,4-triazin-5(4H)-one (CAP01891052, docking into PfPDF-Co2+-actinonin complex) [Plasmodium falciparum]; actinonin (modeling of effects of metal ions (Co2+, Zn2+, Ni2+ and Fe2+) on enzyme binding, overview. The PfPDF-Co2+-actinonin inhibitor complex is the energetically favorable structure, structure comparisons) [Plasmodium falciparum]; methyl (3R)-3-[2-(4-carbamoylpiperidin-1-yl)acetamido]-4-chloro-3H-indole-2-carboxylate (IBS297042, docking into PfPDF-Co2+-actinonin complex) [Plasmodium falciparum]; methyl 3-[(8-methyl-2,3-dihydrofuro[3,2-e]imidazo[1,2-c]pyrimidine-9-carbonyl)amino]thiophene-2-carboxylate (CD1691700, docking into PfPDF-Co2+-actinonin complex) [Plasmodium falciparum]; structure-based pharmacophore screening with PfPDF-Co2+-actinonin complex, modeling, and ADME (adsorption, distribution, metabolism, and excretion) properties determination. Model validation. Inhibitor docking study, overview [Plasmodium falciparum]; N-(5-chloro-2,4-dimethoxyphenyl)-2-(4-ethyl-6-oxo-2-phenylpyrimidin-1(6H)-yl)acetamide (VIT1024538, docking into PfPDF-Co2+-actinonin complex) [Plasmodium falciparum]
Function: proposed catalytic mechanism of PfPDF, detailed overview [Plasmodium falciparum]
Names used: Plasmodium falciparum []; PfPDF [Plasmodium falciparum]

Fieulaine, S.; Alves de Sousa, R.; Maigre, L.; Hamiche, K.; Alimi, M.; Bolla, J.M.; Taleb, A.; Denis, A.; Pages, J.M.; Artaud, I.; Meinnel, T.; Giglione, C. A unique peptide deformylase platform to rationally design and challenge novel active compounds (2016), Sci. Rep., 6, 35429 .
Organisms: Arabidopsis thaliana, Escherichia coli, Streptococcus agalactiae, Streptococcus agalactiae NEM316
Protein: PDF1B (Q9FUZ2) [Arabidopsis thaliana]; def (P0A6K3) [Escherichia coli]; def (Q8E378) (serotype III) [Streptococcus agalactiae, Streptococcus agalactiae NEM316]
Substrates and products: formyl-Met-Ala-Ser + H2O -> formate + Met-Ala-Ser [Arabidopsis thaliana, Escherichia coli, Streptococcus agalactiae, Streptococcus agalactiae NEM316]; formylmethionine + H2O -> formate + methionine (the smallest efficient substrate of PDF) [Arabidopsis thaliana, Escherichia coli, Streptococcus agalactiae, Streptococcus agalactiae NEM316]; coupled enzyme activity assay with formate dehydrogenase [Arabidopsis thaliana, Escherichia coli, Streptococcus agalactiae, Streptococcus agalactiae NEM316]
Metals and ions: Ni2+ (required) [Arabidopsis thaliana, Escherichia coli, Streptococcus agalactiae]; Zn2+ (enzyme-bound) [Arabidopsis thaliana, Escherichia coli, Streptococcus agalactiae]
Inhibitors (-): (3R)-3-[3-[(1,3-benzothiazol-2-yl)methyl]-1,2,4-oxadiazol-5-yl]-N-hydroxyheptanamide [Arabidopsis thaliana, Escherichia coli, Streptococcus agalactiae]; (3R)-3-[3-[(1-benzofuran-3-yl)methyl]-1,2,4-oxadiazol-5-yl]-5-cyclopentyl-N-hydroxypentanamide [Arabidopsis thaliana, Escherichia coli]; (3R)-3-[3-[(1-benzofuran-3-yl)methyl]-1,2,4-oxadiazol-5-yl]-5-cyclopentyl-N-hydroxypentanamide (two-step tight-binding process, binding structure analysis) [Streptococcus agalactiae]; (3R)-3-[3-[(1-benzofuran-3-yl)methyl]-1,2,4-oxadiazol-5-yl]-N-hydroxyheptanamide [Arabidopsis thaliana, Escherichia coli, Streptococcus agalactiae]; (3R)-3-[3-[(2H-1,3-benzodioxol-5-yl)methyl]-1,2,4-oxadiazol-5-yl]-5-cyclopentyl-N-hydroxypentanamide [Arabidopsis thaliana, Escherichia coli]; (3R)-3-[3-[(2H-1,3-benzodioxol-5-yl)methyl]-1,2,4-oxadiazol-5-yl]-5-cyclopentyl-N-hydroxypentanamide (two-step tight-binding process) [Streptococcus agalactiae]; (3R)-3-[3-[(2H-1,3-benzodioxol-5-yl)methyl]-1,2,4-oxadiazol-5-yl]-N-hydroxyheptanamide [Arabidopsis thaliana, Escherichia coli, Streptococcus agalactiae]; (3R)-3-[3-[(4-fluorophenyl)methyl]-1,2,4-oxadiazol-5-yl]-N-hydroxyheptanamide [Arabidopsis thaliana, Escherichia coli]; (3R)-3-[3-[(4-fluorophenyl)methyl]-1,2,4-oxadiazol-5-yl]-N-hydroxyheptanamide (two-step tight-binding process, binding structure analysis) [Streptococcus agalactiae]; (3R)-3-[3-[([1,1'-biphenyl]-4-yl)methyl]-1,2,4-oxadiazol-5-yl]-N-hydroxyheptanamide [Arabidopsis thaliana, Escherichia coli, Streptococcus agalactiae]; (3R)-N-hydroxy-3-(3-phenyl-1,2,4-oxadiazol-5-yl)heptanamide [Arabidopsis thaliana, Escherichia coli, Streptococcus agalactiae]; (3R)-N-hydroxy-3-(3-[[4-(trifluoromethoxy)phenyl]methyl]-1,2,4-oxadiazol-5-yl)heptanamide [Arabidopsis thaliana, Escherichia coli, Streptococcus agalactiae]; (3R)-N-hydroxy-3-(3-[[4-(trifluoromethyl)phenyl]methyl]-1,2,4-oxadiazol-5-yl)heptanamide [Arabidopsis thaliana, Escherichia coli, Streptococcus agalactiae]; (3R)-N-hydroxy-3-(4-phenyl-1,3-oxazol-2-yl)heptanamide [Arabidopsis thaliana, Escherichia coli, Streptococcus agalactiae]; (3R)-N-hydroxy-3-[3-(4-nitrophenyl)-1,2,4-oxadiazol-5-yl]heptanamide [Arabidopsis thaliana, Escherichia coli, Streptococcus agalactiae]; (3R)-N-hydroxy-3-[3-[(4-methylphenyl)methyl]-1,2,4-oxadiazol-5-yl]heptanamide [Arabidopsis thaliana, Escherichia coli, Streptococcus agalactiae]; (3R)-N-hydroxy-3-[3-[4-(trifluoromethyl)phenyl]-1,2,4-oxadiazol-5-yl]heptanamide [Arabidopsis thaliana, Escherichia coli, Streptococcus agalactiae]; 2-(1-benzyl-5-bromo-1H-indol-3-yl)-N-hydroxyacetamide [Arabidopsis thaliana, Escherichia coli]; 2-(1-benzyl-5-bromo-1H-indol-3-yl)-N-hydroxyacetamide (binding structure analysis) [Streptococcus agalactiae]; 2-(3-benzyl-5-bromo-1H-indol-1-yl)-N-hydroxyacetamide [Arabidopsis thaliana, Escherichia coli]; 2-(3-benzyl-5-bromo-1H-indol-1-yl)-N-hydroxyacetamide (binding structure analysis) [Streptococcus agalactiae]; 2-(5-bromo-1H-indol-3-yl)-N-hydroxyacetamide [Arabidopsis thaliana, Escherichia coli]; 2-(5-bromo-1H-indol-3-yl)-N-hydroxyacetamide (binding structure analysis) [Streptococcus agalactiae]; 2-[(3R)-1-(hydroxyamino)-1-oxoheptan-3-yl]-1,3-oxazole-4-carboxamide [Arabidopsis thaliana, Escherichia coli, Streptococcus agalactiae]; 3,3,3-trifluoro-N-[(2S)-1-[formyl(hydroxy)amino]-3-phenylpropan-2-yl]propanamide [Arabidopsis thaliana, Escherichia coli]; 3,3,3-trifluoro-N-[(2S)-1-[formyl(hydroxy)amino]-3-phenylpropan-2-yl]propanamide (binding structure analysis) [Streptococcus agalactiae]; 4-([5-[(3R)-1-(hydroxyamino)-1-oxoheptan-3-yl]-1,2,4-oxadiazol-3-yl]methyl)phenyl hydrogen carbonate [Arabidopsis thaliana, Escherichia coli, Streptococcus agalactiae]; 4-([5-[(3R)-1-(hydroxyamino)-1-oxoheptan-3-yl]-1,2,4-oxadiazol-3-yl]methyl)phenyl methyl carbonate [Arabidopsis thaliana, Escherichia coli]; 4-([5-[(3R)-1-(hydroxyamino)-1-oxoheptan-3-yl]-1,2,4-oxadiazol-3-yl]methyl)phenyl methyl carbonate (two-step tight-binding process) [Streptococcus agalactiae]
Inhibitors (-): actinonin [Arabidopsis thaliana, Escherichia coli, Streptococcus agalactiae]; BB-83698 [Arabidopsis thaliana, Escherichia coli, Streptococcus agalactiae]; ethyl 2-[(3R)-1-(hydroxyamino)-1-oxoheptan-3-yl]-1,3-oxazole-4-carboxylate [Arabidopsis thaliana, Escherichia coli, Streptococcus agalactiae]; GSK1322322 [Arabidopsis thaliana, Escherichia coli, Streptococcus agalactiae]; methyl N-[2-[(3R)-1-(hydroxyamino)-1-oxoheptan-3-yl]-1,3-oxazole-4-carbonyl]-L-valinate [Arabidopsis thaliana, Escherichia coli, Streptococcus agalactiae]; inhibitor design with the enzyme as model, structure-activity relationship analysis, overview. Design and synthesis of effective specific bacterial PDF inhibitors of an oxadiazole series with potent antimicrobial activity against a multidrug-resistant clinical isolate. Determination of minimal inhibitory concentrations of oxadiazole compounds for antibacterial activity on Escherichia coli strains. Three-dimensional comparison of the binding between various PDF inhibitors and actinonin [Arabidopsis thaliana, Escherichia coli, Streptococcus agalactiae]; N2-[2-[(3R)-1-(hydroxyamino)-1-oxoheptan-3-yl]-1,3-oxazole-4-carbonyl]-L-valinamide [Arabidopsis thaliana, Escherichia coli, Streptococcus agalactiae]
Ki: 0.000013 mM for (3R)-3-[3-[(4-fluorophenyl)methyl]-1,2,4-oxadiazol-5-yl]-N-hydroxyheptanamide (pH 7.5, 37°C, recombinant enzyme) [Streptococcus agalactiae]; 0.000025 mM for (3R)-3-[3-[(2H-1,3-benzodioxol-5-yl)methyl]-1,2,4-oxadiazol-5-yl]-N-hydroxyheptanamide (pH 7.5, 37°C, recombinant enzyme) [Escherichia coli]; 0.000029 mM for 2-(1-benzyl-5-bromo-1H-indol-3-yl)-N-hydroxyacetamide (pH 7.5, 37°C, recombinant enzyme) [Escherichia coli]; 0.000031 mM for (3R)-3-[3-[(4-fluorophenyl)methyl]-1,2,4-oxadiazol-5-yl]-N-hydroxyheptanamide (pH 7.5, 37°C, recombinant enzyme) [Escherichia coli]; 0.000035 mM for (3R)-3-[3-[(1-benzofuran-3-yl)methyl]-1,2,4-oxadiazol-5-yl]-N-hydroxyheptanamide (pH 7.5, 37°C, recombinant enzyme) [Escherichia coli]; 0.000038 mM for 4-([5-[(3R)-1-(hydroxyamino)-1-oxoheptan-3-yl]-1,2,4-oxadiazol-3-yl]methyl)phenyl methyl carbonate (pH 7.5, 37°C, recombinant enzyme) [Streptococcus agalactiae]; 0.000047 mM for 2-(5-bromo-1H-indol-3-yl)-N-hydroxyacetamide (pH 7.5, 37°C, recombinant enzyme) [Escherichia coli]; 0.000049 mM for 4-([5-[(3R)-1-(hydroxyamino)-1-oxoheptan-3-yl]-1,2,4-oxadiazol-3-yl]methyl)phenyl methyl carbonate (pH 7.5, 37°C, recombinant enzyme) [Escherichia coli]; 0.000062 mM for 2-(5-bromo-1H-indol-3-yl)-N-hydroxyacetamide (pH 7.5, 37°C, recombinant enzyme) [Streptococcus agalactiae]; 0.000063 mM for (3R)-3-[3-[(2H-1,3-benzodioxol-5-yl)methyl]-1,2,4-oxadiazol-5-yl]-5-cyclopentyl-N-hydroxypentanamide (pH 7.5, 37°C, recombinant enzyme) [Streptococcus agalactiae]; 0.000064 mM for actinonin (pH 7.5, 37°C, recombinant enzyme) [Streptococcus agalactiae]; 0.000065 mM for (3R)-3-[3-[(1-benzofuran-3-yl)methyl]-1,2,4-oxadiazol-5-yl]-5-cyclopentyl-N-hydroxypentanamide (pH 7.5, 37°C, recombinant enzyme) [Streptococcus agalactiae]; 0.000067 mM for (3R)-3-[3-[(2H-1,3-benzodioxol-5-yl)methyl]-1,2,4-oxadiazol-5-yl]-N-hydroxyheptanamide (pH 7.5, 37°C, recombinant enzyme) [Streptococcus agalactiae]; 0.00007 mM for (3R)-N-hydroxy-3-(3-[[4-(trifluoromethoxy)phenyl]methyl]-1,2,4-oxadiazol-5-yl)heptanamide (pH 7.5, 37°C, recombinant enzyme) [Streptococcus agalactiae]; 0.000073 mM for (3R)-N-hydroxy-3-(3-[[4-(trifluoromethoxy)phenyl]methyl]-1,2,4-oxadiazol-5-yl)heptanamide (pH 7.5, 37°C, recombinant enzyme) [Escherichia coli]; 0.000075 mM for (3R)-N-hydroxy-3-(3-[[4-(trifluoromethyl)phenyl]methyl]-1,2,4-oxadiazol-5-yl)heptanamide (pH 7.5, 37°C, recombinant enzyme) [Streptococcus agalactiae]; 0.000076 mM for (3R)-3-[3-[(1-benzofuran-3-yl)methyl]-1,2,4-oxadiazol-5-yl]-5-cyclopentyl-N-hydroxypentanamide (pH 7.5, 37°C, recombinant enzyme) [Escherichia coli]; 0.00008 mM for (3R)-3-[3-[(2H-1,3-benzodioxol-5-yl)methyl]-1,2,4-oxadiazol-5-yl]-5-cyclopentyl-N-hydroxypentanamide (pH 7.5, 37°C, recombinant enzyme) [Escherichia coli]; 0.00008 mM for (3R)-N-hydroxy-3-(3-[[4-(trifluoromethyl)phenyl]methyl]-1,2,4-oxadiazol-5-yl)heptanamide (pH 7.5, 37°C, recombinant enzyme) [Escherichia coli]; 0.000082 mM for actinonin (pH 7.5, 37°C, recombinant enzyme) [Arabidopsis thaliana]; 0.000084 mM for (3R)-3-[3-[([1,1'-biphenyl]-4-yl)methyl]-1,2,4-oxadiazol-5-yl]-N-hydroxyheptanamide (pH 7.5, 37°C, recombinant enzyme) [Streptococcus agalactiae]; 0.000166 mM for (3R)-3-[3-[(1-benzofuran-3-yl)methyl]-1,2,4-oxadiazol-5-yl]-N-hydroxyheptanamide (pH 7.5, 37°C, recombinant enzyme) [Streptococcus agalactiae]; 0.000185 mM for actinonin (pH 7.5, 37°C, recombinant enzyme) [Escherichia coli]; 0.000238 mM for (3R)-3-[3-[(2H-1,3-benzodioxol-5-yl)methyl]-1,2,4-oxadiazol-5-yl]-5-cyclopentyl-N-hydroxypentanamide (pH 7.5, 37°C, recombinant enzyme) [Arabidopsis thaliana]; 0.000263 mM for (3R)-3-[3-[(1-benzofuran-3-yl)methyl]-1,2,4-oxadiazol-5-yl]-5-cyclopentyl-N-hydroxypentanamide (pH 7.5, 37°C, recombinant enzyme) [Arabidopsis thaliana]; 0.000285 mM for 2-(1-benzyl-5-bromo-1H-indol-3-yl)-N-hydroxyacetamide (pH 7.5, 37°C, recombinant enzyme) [Streptococcus agalactiae]; 0.0004 mM for (3R)-N-hydroxy-3-[3-[4-(trifluoromethyl)phenyl]-1,2,4-oxadiazol-5-yl]heptanamide (pH 7.5, 37°C, recombinant enzyme) [Streptococcus agalactiae]
Ki: 0.000455 mM for 2-(5-bromo-1H-indol-3-yl)-N-hydroxyacetamide (pH 7.5, 37°C, recombinant enzyme) [Arabidopsis thaliana]; 0.000769 mM for 2-(3-benzyl-5-bromo-1H-indol-1-yl)-N-hydroxyacetamide (pH 7.5, 37°C, recombinant enzyme) [Escherichia coli]; 0.000833 mM for 3,3,3-trifluoro-N-[(2S)-1-[formyl(hydroxy)amino]-3-phenylpropan-2-yl]propanamide (pH 7.5, 37°C, recombinant enzyme) [Escherichia coli]; 0.000909 mM for 2-(1-benzyl-5-bromo-1H-indol-3-yl)-N-hydroxyacetamide (pH 7.5, 37°C, recombinant enzyme) [Arabidopsis thaliana]; 0.000909 mM for 2-(3-benzyl-5-bromo-1H-indol-1-yl)-N-hydroxyacetamide (pH 7.5, 37°C, recombinant enzyme) [Streptococcus agalactiae]; 0.001 mM for 2-(3-benzyl-5-bromo-1H-indol-1-yl)-N-hydroxyacetamide (pH 7.5, 37°C, recombinant enzyme) [Arabidopsis thaliana]; 0.001111 mM for 4-([5-[(3R)-1-(hydroxyamino)-1-oxoheptan-3-yl]-1,2,4-oxadiazol-3-yl]methyl)phenyl methyl carbonate (pH 7.5, 37°C, recombinant enzyme) [Arabidopsis thaliana]; 0.001428 mM for 3,3,3-trifluoro-N-[(2S)-1-[formyl(hydroxy)amino]-3-phenylpropan-2-yl]propanamide (pH 7.5, 37°C, recombinant enzyme) [Streptococcus agalactiae]; 0.002 mM for 3,3,3-trifluoro-N-[(2S)-1-[formyl(hydroxy)amino]-3-phenylpropan-2-yl]propanamide (pH 7.5, 37°C, recombinant enzyme) [Arabidopsis thaliana]
IC50: 0.000003 mM for actinonin (pH 7.5, 37°C, recombinant enzyme) [Streptococcus agalactiae]; 0.0000035 mM for (3R)-3-[3-[(4-fluorophenyl)methyl]-1,2,4-oxadiazol-5-yl]-N-hydroxyheptanamide (pH 7.5, 37°C, recombinant enzyme) [Streptococcus agalactiae]; 0.000004 mM for (3R)-3-[3-[(4-fluorophenyl)methyl]-1,2,4-oxadiazol-5-yl]-N-hydroxyheptanamide (pH 7.5, 37°C, recombinant enzyme) [Escherichia coli]; 0.0000053 mM for actinonin (pH 7.5, 37°C, recombinant enzyme) [Escherichia coli]; 0.000006 mM for (3R)-3-[3-[(1-benzofuran-3-yl)methyl]-1,2,4-oxadiazol-5-yl]-5-cyclopentyl-N-hydroxypentanamide (pH 7.5, 37°C, recombinant enzyme) [Escherichia coli]; 0.000007 mM for (3R)-3-[3-[(1-benzofuran-3-yl)methyl]-1,2,4-oxadiazol-5-yl]-5-cyclopentyl-N-hydroxypentanamide (pH 7.5, 37°C, recombinant enzyme) [Streptococcus agalactiae]; 0.000007 mM for (3R)-3-[3-[(2H-1,3-benzodioxol-5-yl)methyl]-1,2,4-oxadiazol-5-yl]-5-cyclopentyl-N-hydroxypentanamide (pH 7.5, 37°C, recombinant enzyme) [Escherichia coli]; 0.0000075 mM for actinonin (pH 7.5, 37°C, recombinant enzyme) [Arabidopsis thaliana]; 0.00001 mM for (3R)-3-[3-[(2H-1,3-benzodioxol-5-yl)methyl]-1,2,4-oxadiazol-5-yl]-N-hydroxyheptanamide (pH 7.5, 37°C, recombinant enzyme) [Escherichia coli, Streptococcus agalactiae]; 0.000011 mM for (3R)-N-hydroxy-3-(3-[[4-(trifluoromethoxy)phenyl]methyl]-1,2,4-oxadiazol-5-yl)heptanamide (pH 7.5, 37°C, recombinant enzyme) [Streptococcus agalactiae]; 0.000012 mM for (3R)-3-[3-[(2H-1,3-benzodioxol-5-yl)methyl]-1,2,4-oxadiazol-5-yl]-5-cyclopentyl-N-hydroxypentanamide (pH 7.5, 37°C, recombinant enzyme) [Streptococcus agalactiae]; 0.000014 mM for (3R)-N-hydroxy-3-(3-[[4-(trifluoromethyl)phenyl]methyl]-1,2,4-oxadiazol-5-yl)heptanamide (pH 7.5, 37°C, recombinant enzyme) [Escherichia coli]; 0.000016 mM for (3R)-3-[3-[([1,1'-biphenyl]-4-yl)methyl]-1,2,4-oxadiazol-5-yl]-N-hydroxyheptanamide (pH 7.5, 37°C, recombinant enzyme) [Streptococcus agalactiae]; 0.000017 mM for (3R)-3-[3-[(1-benzofuran-3-yl)methyl]-1,2,4-oxadiazol-5-yl]-N-hydroxyheptanamide (pH 7.5, 37°C, recombinant enzyme) [Escherichia coli]; 0.000017 mM for 2-(1-benzyl-5-bromo-1H-indol-3-yl)-N-hydroxyacetamide (pH 7.5, 37°C, recombinant enzyme) [Escherichia coli]; 0.00002 mM for (3R)-3-[3-[(1-benzofuran-3-yl)methyl]-1,2,4-oxadiazol-5-yl]-N-hydroxyheptanamide (pH 7.5, 37°C, recombinant enzyme) [Streptococcus agalactiae]; 0.00002 mM for 4-([5-[(3R)-1-(hydroxyamino)-1-oxoheptan-3-yl]-1,2,4-oxadiazol-3-yl]methyl)phenyl methyl carbonate (pH 7.5, 37°C, recombinant enzyme) [Escherichia coli, Streptococcus agalactiae]; 0.000023 mM for (3R)-3-[3-[(1,3-benzothiazol-2-yl)methyl]-1,2,4-oxadiazol-5-yl]-N-hydroxyheptanamide (pH 7.5, 37°C, recombinant enzyme) [Streptococcus agalactiae]; 0.000025 mM for (3R)-3-[3-[([1,1'-biphenyl]-4-yl)methyl]-1,2,4-oxadiazol-5-yl]-N-hydroxyheptanamide (pH 7.5, 37°C, recombinant enzyme) [Escherichia coli]; 0.000025 mM for (3R)-N-hydroxy-3-(3-[[4-(trifluoromethyl)phenyl]methyl]-1,2,4-oxadiazol-5-yl)heptanamide (pH 7.5, 37°C, recombinant enzyme) [Streptococcus agalactiae]; 0.000027 mM for (3R)-N-hydroxy-3-[3-[(4-methylphenyl)methyl]-1,2,4-oxadiazol-5-yl]heptanamide (pH 7.5, 37°C, recombinant enzyme) [Escherichia coli]; 0.00003 mM for (3R)-3-[3-[(1,3-benzothiazol-2-yl)methyl]-1,2,4-oxadiazol-5-yl]-N-hydroxyheptanamide (pH 7.5, 37°C, recombinant enzyme) [Escherichia coli]; 0.000037 mM for 2-(5-bromo-1H-indol-3-yl)-N-hydroxyacetamide (pH 7.5, 37°C, recombinant enzyme) [Escherichia coli]; 0.000058 mM for (3R)-3-[3-[(4-fluorophenyl)methyl]-1,2,4-oxadiazol-5-yl]-N-hydroxyheptanamide (pH 7.5, 37°C, recombinant enzyme) [Arabidopsis thaliana]; 0.000063 mM for 2-(5-bromo-1H-indol-3-yl)-N-hydroxyacetamide (pH 7.5, 37°C, recombinant enzyme) [Streptococcus agalactiae]; 0.000067 mM for (3R)-N-hydroxy-3-[3-[(4-methylphenyl)methyl]-1,2,4-oxadiazol-5-yl]heptanamide (pH 7.5, 37°C, recombinant enzyme) [Streptococcus agalactiae]; 0.000075 mM for 4-([5-[(3R)-1-(hydroxyamino)-1-oxoheptan-3-yl]-1,2,4-oxadiazol-3-yl]methyl)phenyl hydrogen carbonate (pH 7.5, 37°C, recombinant enzyme) [Escherichia coli]
IC50: 0.000077 mM for (3R)-3-[3-[(1-benzofuran-3-yl)methyl]-1,2,4-oxadiazol-5-yl]-5-cyclopentyl-N-hydroxypentanamide (pH 7.5, 37°C, recombinant enzyme) [Arabidopsis thaliana]; 0.000078 mM for (3R)-N-hydroxy-3-(3-[[4-(trifluoromethoxy)phenyl]methyl]-1,2,4-oxadiazol-5-yl)heptanamide (pH 7.5, 37°C, recombinant enzyme) [Escherichia coli]; 0.00011 mM for 2-(1-benzyl-5-bromo-1H-indol-3-yl)-N-hydroxyacetamide (pH 7.5, 37°C, recombinant enzyme) [Streptococcus agalactiae]; 0.00011 mM for 3,3,3-trifluoro-N-[(2S)-1-[formyl(hydroxy)amino]-3-phenylpropan-2-yl]propanamide (pH 7.5, 37°C, recombinant enzyme) [Escherichia coli]; 0.00011 mM for ethyl 2-[(3R)-1-(hydroxyamino)-1-oxoheptan-3-yl]-1,3-oxazole-4-carboxylate (pH 7.5, 37°C, recombinant enzyme) [Escherichia coli]; 0.000119 mM for (3R)-3-[3-[(2H-1,3-benzodioxol-5-yl)methyl]-1,2,4-oxadiazol-5-yl]-5-cyclopentyl-N-hydroxypentanamide (pH 7.5, 37°C, recombinant enzyme) [Arabidopsis thaliana]; 0.000128 mM for (3R)-N-hydroxy-3-[3-[4-(trifluoromethyl)phenyl]-1,2,4-oxadiazol-5-yl]heptanamide (pH 7.5, 37°C, recombinant enzyme) [Streptococcus agalactiae]; 0.00015 mM for 3,3,3-trifluoro-N-[(2S)-1-[formyl(hydroxy)amino]-3-phenylpropan-2-yl]propanamide (pH 7.5, 37°C, recombinant enzyme) [Streptococcus agalactiae]; 0.000155 mM for (3R)-N-hydroxy-3-(3-phenyl-1,2,4-oxadiazol-5-yl)heptanamide (pH 7.5, 37°C, recombinant enzyme) [Escherichia coli]; 0.00016 mM for (3R)-N-hydroxy-3-[3-(4-nitrophenyl)-1,2,4-oxadiazol-5-yl]heptanamide (pH 7.5, 37°C, recombinant enzyme) [Escherichia coli]; 0.00019 mM for (3R)-N-hydroxy-3-(4-phenyl-1,3-oxazol-2-yl)heptanamide (pH 7.5, 37°C, recombinant enzyme) [Escherichia coli]; 0.000211 mM for 4-([5-[(3R)-1-(hydroxyamino)-1-oxoheptan-3-yl]-1,2,4-oxadiazol-3-yl]methyl)phenyl hydrogen carbonate (pH 7.5, 37°C, recombinant enzyme) [Streptococcus agalactiae]; 0.000215 mM for (3R)-N-hydroxy-3-[3-[4-(trifluoromethyl)phenyl]-1,2,4-oxadiazol-5-yl]heptanamide (pH 7.5, 37°C, recombinant enzyme) [Escherichia coli]; 0.000251 mM for 3,3,3-trifluoro-N-[(2S)-1-[formyl(hydroxy)amino]-3-phenylpropan-2-yl]propanamide (pH 7.5, 37°C, recombinant enzyme) [Arabidopsis thaliana]; 0.0003 mM for (3R)-3-[3-[(1-benzofuran-3-yl)methyl]-1,2,4-oxadiazol-5-yl]-N-hydroxyheptanamide (pH 7.5, 37°C, recombinant enzyme) [Arabidopsis thaliana]; 0.00033 mM for methyl N-[2-[(3R)-1-(hydroxyamino)-1-oxoheptan-3-yl]-1,3-oxazole-4-carbonyl]-L-valinate (pH 7.5, 37°C, recombinant enzyme) [Escherichia coli]; 0.00036 mM for 2-(5-bromo-1H-indol-3-yl)-N-hydroxyacetamide (pH 7.5, 37°C, recombinant enzyme) [Arabidopsis thaliana]; 0.00036 mM for 2-(3-benzyl-5-bromo-1H-indol-1-yl)-N-hydroxyacetamide (pH 7.5, 37°C, recombinant enzyme) [Streptococcus agalactiae]; 0.0004 mM for 2-(1-benzyl-5-bromo-1H-indol-3-yl)-N-hydroxyacetamide (pH 7.5, 37°C, recombinant enzyme) [Arabidopsis thaliana]; 0.00042 mM for N2-[2-[(3R)-1-(hydroxyamino)-1-oxoheptan-3-yl]-1,3-oxazole-4-carbonyl]-L-valinamide (pH 7.5, 37°C, recombinant enzyme) [Escherichia coli]; 0.00046 mM for (3R)-N-hydroxy-3-[3-[(4-methylphenyl)methyl]-1,2,4-oxadiazol-5-yl]heptanamide (pH 7.5, 37°C, recombinant enzyme) [Arabidopsis thaliana]; 0.00048 mM for 2-(3-benzyl-5-bromo-1H-indol-1-yl)-N-hydroxyacetamide (pH 7.5, 37°C, recombinant enzyme) [Escherichia coli]; 0.0005 mM for (3R)-N-hydroxy-3-(3-[[4-(trifluoromethoxy)phenyl]methyl]-1,2,4-oxadiazol-5-yl)heptanamide (pH 7.5, 37°C, recombinant enzyme) [Arabidopsis thaliana]; 0.00055 mM for (3R)-3-[3-[([1,1'-biphenyl]-4-yl)methyl]-1,2,4-oxadiazol-5-yl]-N-hydroxyheptanamide (pH 7.5, 37°C, recombinant enzyme) [Arabidopsis thaliana]; 0.00065 mM for 4-([5-[(3R)-1-(hydroxyamino)-1-oxoheptan-3-yl]-1,2,4-oxadiazol-3-yl]methyl)phenyl methyl carbonate (pH 7.5, 37°C, recombinant enzyme) [Arabidopsis thaliana]; 0.000703 mM for 2-(3-benzyl-5-bromo-1H-indol-1-yl)-N-hydroxyacetamide (pH 7.5, 37°C, recombinant enzyme) [Arabidopsis thaliana]; 0.00074 mM for 2-[(3R)-1-(hydroxyamino)-1-oxoheptan-3-yl]-1,3-oxazole-4-carboxamide (pH 7.5, 37°C, recombinant enzyme) [Escherichia coli]
IC50: 0.000909 mM for (3R)-N-hydroxy-3-(3-[[4-(trifluoromethyl)phenyl]methyl]-1,2,4-oxadiazol-5-yl)heptanamide (pH 7.5, 37°C, recombinant enzyme) [Arabidopsis thaliana]; 0.006 mM for (3R)-N-hydroxy-3-[3-[4-(trifluoromethyl)phenyl]-1,2,4-oxadiazol-5-yl]heptanamide (pH 7.5, 37°C, recombinant enzyme) [Arabidopsis thaliana]; 0.0082 mM for 4-([5-[(3R)-1-(hydroxyamino)-1-oxoheptan-3-yl]-1,2,4-oxadiazol-3-yl]methyl)phenyl hydrogen carbonate (pH 7.5, 37°C, recombinant enzyme) [Arabidopsis thaliana]
Function: SaPDF substrate binding site structure [Streptococcus agalactiae]
Variants: S2A (site-directed mutagenesis) [Streptococcus agalactiae]
Subunits: the core of SaPDF is composed of two alpha-helices, three 310-helices and eight beta-strands organized in two beta-sheets. In addition, SaPDF contains the typical insertions of type 2 PDFs, including an eight-amino acids loop folded as an alpha-helix and a long loop connecting strands beta2 and beta3 usually referred as the CD-loop. It also displays the classical C-terminal extended fold of type 2 PDFs. The structure is organized into two subdomains around the active site, called N- and C-terminal subdomains [Streptococcus agalactiae]
pH optimum: 7.5 (assay at) [Arabidopsis thaliana, Escherichia coli, Streptococcus agalactiae]
Temperature optimum: 37 °C (assay at) [Arabidopsis thaliana, Escherichia coli, Streptococcus agalactiae]
Crystal structure: purified recombinant enzyme mutant S2A in apoform, hanging drop vapour diffusion method, mixing of 0.001 ml of 14-17 mg/ml protein in 50 mM HEPES-NaOH, pH 7.5, 0.1 M NaCl, and 0.1 mM NiCl2, with 0.001 ml of reservoir solution containing 5-15% PEG 8000, 0.2-0.5 M zinc acetate, and 0.1 M imidazole, pH 7.5, or 0.1 M sodium cacodylate, pH 6.5, at 18-20°C, stable crystals of apo-SaPDF are soaked by adding ligands to the drop to a final concentration of 16-32 mM, X-ray diffraction structure determination and analysis [Streptococcus agalactiae]
Cloning: gene def or gbs1883, recombinant expression of enzyme mutant S2A in Escherichia coli strain Rosetta 2(DE3)pLysS [Streptococcus agalactiae]; gene def, recombinant enzyme expression [Escherichia coli]; gene DEF2, recombinant expression of isozyme 1B [Arabidopsis thaliana]
Purification: recombinant enzyme [Escherichia coli]; recombinant enzyme mutant S2A from Escherichia coli strain Rosetta 2(DE3)pLysS by anion exchange chromatography, gel filtration, and ultrafiltration [Streptococcus agalactiae]; recombinant isozyme 1B [Arabidopsis thaliana]
Application: drug development (peptide deformylase (PDF) is considered an excellent target to develop antibiotics) [Arabidopsis thaliana, Escherichia coli, Streptococcus agalactiae]
Names used: AtPDF1B [Arabidopsis thaliana]; DEF [Escherichia coli, Streptococcus agalactiae]; DEF2 [Arabidopsis thaliana]; EcPDF [Escherichia coli]; Arabidopsis thaliana []; Escherichia coli []; Streptococcus agalactiae []; SaPDF [Streptococcus agalactiae]

Grzela, R.; Nusbaum, J.; Fieulaine, S.; Lavecchia, F.; Bienvenut, W.V.; Dian, C.; Meinnel, T.; Giglione, C. The C-terminal residue of phage Vp16 PDF, the smallest peptide deformylase, acts as an offset element locking the active conformation (2017), Sci. Rep., 7, 11041 .
Organisms: Escherichia coli, Vibrio phage VP16T
Protein: def (P0A6K3) [Escherichia coli]; Q6VT21 (isolated from Vibrio parahaemolyticus strain 16) [Vibrio phage VP16T]
Substrates and products: formyl-Met-Ala-Lys + H2O -> formate + Met-Ala-Lys [Escherichia coli]; formyl-Met-Ala-Lys + H2O -> formate + Met-Ala-Lys (the substrate is corresponding to the putative N-termini of viral proteins) [Vibrio phage VP16T]; formyl-Met-Ala-Ser + H2O -> formate + Met-Ala-Ser [Escherichia coli]; formyl-Met-Ala-Ser + H2O -> formate + Met-Ala-Ser (the substrate is corresponding to the putative capsid N-terminus) [Vibrio phage VP16T]; formyl-Met-Lys-Leu + H2O -> formate + Met-Lys-Leu [Escherichia coli]; formyl-Met-Lys-Leu + H2O -> formate + Met-Lys-Leu (the substrate is corresponding to the putative N-termini of viral proteins) [Vibrio phage VP16T]; formyl-Met-Ser-Asn + H2O -> formate + Met-Ser-Asn [Escherichia coli]; formyl-Met-Ser-Asn + H2O -> formate + Met-Ser-Asn (the substrate is corresponding to the putative helicase N-terminus) [Vibrio phage VP16T]; formyl-Met-Thr-Thr + H2O -> formate + Met-Thr-Thr [Escherichia coli]; formyl-Met-Thr-Thr + H2O -> formate + Met-Thr-Thr (the substrate is corresponding to the putative N-termini of viral proteins) [Vibrio phage VP16T]; comparison of substrate specificity of the Escherichia coli PDF Vibrio phage Vp16 PDF [Escherichia coli]; Vp16 PDF shows high catalytic efficiency in vitro and with substrate specificity comparable to other PDFs, comparison to the Escherichia coli PDF [Vibrio phage VP16T]
Metals and ions: Zn2+ (bound in the active site) [Escherichia coli, Vibrio phage VP16T]
Function: the C-terminal residue of phage Vp16 PDF, the smallest known peptide deformylase, acts as an offset element locking the active conformation. The crystal structure of Vp16 PDF reveals a classical PDF fold [Vibrio phage VP16T]
Variants: generation of several chimeric enzyme mutants PDFS with various length of their C-domain constructed from Vp16 PDF and Escherichia coli PDF, and complementation of Escherichia coli strain PAL421Tr which is deficient for enzyme PDF, substrate specificity analysis and comparison, overview [Escherichia coli, Vibrio phage VP16T]
Subunits: the C-terminal extremity of Vp16 PDF revealed that it is tightly bound to the globular core of the protein involving (i) a hydrogen bond made between the side chains of the penultimate residue, Thr136, and that of Tyr88 located immediately after motif II (m2, composed of residues 83-87) and (ii) a salt bridge between the C-terminal carboxyl group of the last residue, Ile137, and the side chain of Lys91, with both amino acids sitting in a structured loop between strands beta4 and beta5. In addition, the side chain extremity of Lys95 is within hydrogen bonding distance of the carboxyl terminal of Ile137. The side chain of Ile137 is clamped by residues coming from beta4 and beta5 strands and their connecting loop, especially by Tyr88, Lys91, Val93 and Lys95 side chains [Vibrio phage VP16T]
Cloning: orf60T, phylogenetic analysis [Escherichia coli, Vibrio phage VP16T]
Names used: Escherichia coli []; Vibrio phage VP16T []